Complement System in ANCA‐Associated Vasculitis: Mechanistic Insights, Therapeutic Horizons, and Unmet Clinical Needs
The Complement System in ANCA‐Associated Vasculitis: Mechanistic Insights, Therapeutic Horizons, and Unmet Clinical Needs. Kehinde Sunmboye, et al. Immun Inflamm Dis. 2026 Feb;14(2). PMC12902191, F2

Complement system highlighting alternative pathway with the red ellipse showing components of the membrane attack complex (MAC), C5b‐C9

Automatic matches of the figure's words to Homo sapiens gene names (unchecked): C2, C3, C5, C7, C6, C9
